MNXR111067: 3-beta-hydroxysteroid dehydrogenase

Reaction: NADH (MNXM10) + H(+) (MNXM1) + campest-4-en-3-one (MNXM735332) = campest-4-en-3beta-ol (MNXM5652) + NAD(+) (MNXM8)
Mass and charge balanced.
EC numbers: 1.1.1.357 (3alpha-hydroxysteroid 3-dehydrogenase)

The same reaction in each source database:
- KEGG R07428 (3-beta-hydroxysteroid dehydrogenase): Campest-4-en-3beta-ol + NAD+ <=> Campest-4-en-3-one + NADH + H+
- MetaCyc RXN-710: campest-4-en-3beta-ol + NAD+ => campest-4-en-3-one + NADH + H+
- ModelSEED rxn07272 (3-beta-hydroxysteroid dehydrogenase; 3beta-hydroxy-Delta5-steroid:NAD+ 3-oxidoreductase; R07428): NAD + Campest-4-en-3beta-ol = NADH + H+ + Campest-4-en-3-one
